3'-phosphoadenylylsulfate:UDP-N-acetyl-D-galactosamine-4-sulfate 6-sulfotransferase
KEGG reaction R04476

Equation
3'-Phosphoadenylyl sulfate + UDP-N-acetyl-D-galactosamine 4-sulfate <=> Adenosine 3',5'-bisphosphate + UDP-N-acetyl-D-galactosamine 4,6-bissulfate

Compounds
  3'-Phosphoadenylyl sulfate (C00053, C10H15N5O13P2S)
  Adenosine 3',5'-bisphosphate (C00054, C10H15N5O10P2)
  UDP-N-acetyl-D-galactosamine 4-sulfate (C04426, C17H27N3O20P2S)
  UDP-N-acetyl-D-galactosamine 4,6-bissulfate (C04589, C17H27N3O23P2S2)

Substrate-product pairs
  3'-Phosphoadenylyl sulfate / Adenosine 3',5'-bisphosphate (RC00007)
  UDP-N-acetyl-D-galactosamine 4-sulfate / UDP-N-acetyl-D-galactosamine 4,6-bissulfate (RC00134)

Enzymes
  UDP-N-acetylgalactosamine-4-sulfate sulfotransferase (EC 2.8.2.7)

Cross-references
  RHEA: 14340
